Pyridoxal 5'-phosphate salvage in Pectobacterium atrosepticum (strain SCRI 1043 / ATCC BAA-672) (Erwinia carotovora subsp. atroseptica)

Class: Cofactor metabolism

Sub-pathway: pyridoxal 5'-phosphate from pyridoxal
Step 1 of 1: Pyridoxal kinase PdxY, gene pdxY (ECA1937), UniProt Q6D5V1, EC 2.7.1.35
  pyridoxal + ATP = pyridoxal 5'-phosphate + ADP + H(+) [RHEA:10224]
  Cofactors: Mg(2+)
  Function: Pyridoxal kinase involved in the salvage pathway of pyridoxal 5'-phosphate (PLP). Catalyzes the phosphorylation of pyridoxal to PLP.
  Evidence for the pathway: by sequence model

Sub-pathway: pyridoxal 5'-phosphate from pyridoxamine 5'-phosphate
Step 1 of 1: Pyridoxine/pyridoxamine 5'-phosphate oxidase, gene pdxH (ECA1935), UniProt Q6D5V3, EC 1.4.3.5
  pyridoxamine 5'-phosphate + O2 + H2O = pyridoxal 5'-phosphate + H2O2 + NH4(+) [RHEA:15817]
  pyridoxine 5'-phosphate + O2 = pyridoxal 5'-phosphate + H2O2 [RHEA:15149]
  Cofactors: FMN
  Evidence for the pathway: by sequence model

Sub-pathway: pyridoxal 5'-phosphate from pyridoxine 5'-phosphate
Step 1 of 1: Pyridoxine/pyridoxamine 5'-phosphate oxidase, gene pdxH (ECA1935), UniProt Q6D5V3, EC 1.4.3.5
  pyridoxamine 5'-phosphate + O2 + H2O = pyridoxal 5'-phosphate + H2O2 + NH4(+) [RHEA:15817]
  pyridoxine 5'-phosphate + O2 = pyridoxal 5'-phosphate + H2O2 [RHEA:15149]
  Cofactors: FMN
  Function: Catalyzes the oxidation of either pyridoxine 5'-phosphate (PNP) or pyridoxamine 5'-phosphate (PMP) into pyridoxal 5'-phosphate (PLP).
  Evidence for the pathway: by sequence model
